(S)-3-(imidazol-5-yl)lactate:NADP+ oxidoreductase
KEGG reaction R04186

Equation:
(S)-3-(Imidazol-5-yl)lactate + NADP+ <=> Imidazol-5-yl-pyruvate + NADPH + H+

Compounds:
  NADPH (C00005, C21H30N7O17P3)
  NADP+ (C00006, C21H29N7O17P3)
  H+ (C00080, H)
  Imidazol-5-yl-pyruvate (C03277, C6H6N2O3)
  (S)-3-(Imidazol-5-yl)lactate (C03817, C6H8N2O3)

Substrate-product pairs:
  NADPH / NADP+ (RC00001)
  Imidazol-5-yl-pyruvate / (S)-3-(Imidazol-5-yl)lactate (RC00031)

Enzymes:
  3-(imidazol-5-yl)lactate dehydrogenase (EC 1.1.1.111)

Comment:
  NAD+ (see R04185)

Cross-references:
  RHEA: 12043
